Pathway figure: Autophagy and endocrine resistance in breast cancer
Paper: Autophagy and endocrine resistance in breast cancer. Katherine L Cook, et al. Expert Rev Anticancer Ther. ;11(8):1283-1294. PMC3701722, F1
Possible Homo sapiens genes, matched automatically to the figure's text: MTOR, ULK1, ATG13, ATG5, ATG12

Caption: The PI3K complex mediates the initiation of the phagophore membrane, enveloping labeled cytosolic proteins organelles and fat. mTOR and Bcl-2 can inhibit the initiation of autophagy. The Atg12-Atg5-Atg16 complex, LC3 and the transmembrane Atg9 are recruited to the phagophore and are necessary for elongation of the double membrane. Lysosomes fuse with the autophagosome, creating the autolysosome. The resulting products of the catalytic degradation process are transported to the cytosol and recycled.LC: Light chain-3.
